16-hydroxytestosterone
Homo sapiens, Comparative Toxicogenomics Database, MeSH C045261

Interactions in context:
- UGT2B15 protein results in increased metabolism of 16-hydroxytestosterone (PMID 7835232)

Effects on cell and tissue processes:
- [Colforsin results in increased steroid biosynthetic process] which results in increased secretion of 16-hydroxytestosterone analog, in Adrenal Cortex, Cell Line, Tumor (PMID 28235592)
